# RHA1_ro08093 regulon

Organism: Rhodococcus sp. RHA1
Source: RegPrecise 3
Regulator type: Transcription factor
Size: 6 genes in 2 operons
Method: comparative genomics reconstruction; positions are relative to the first gene's start codon

Regulated operons:
- RHA1_ro08097-RHA1_ro08096. Site: ACCGGTACC-(15)-ATTGGATCT-(2)-TGGACCGCT at -83 (score 13.7). Genes: RHA1_ro08097: hypothetical protein; RHA1_ro08096: hypothetical protein.
- RHA1_ro08092-RHA1_ro08091-aldH1-RHA1_ro08089. Site: ATCGGTACC-(15)-ATTGGATCT-(2)-TGAACCGCT at -99 (score 13.7). Genes: RHA1_ro08092: hypothetical protein; RHA1_ro08091: hypothetical protein; aldH1 (RHA1_ro08090): Aldehyde dehydrogenase (EC 1.2.1.3); RHA1_ro08089: hypothetical protein.

Regulator family: GntR/MocR
Regulator locus tag: RHA1_ro08093
Regulog: RHA1_ro08093 - Nocardiaceae
